Relations between molecules in a Homo sapiens pathway from PathBank.
These relations were computed from reaction records, so a cited paper may support only one of the underlying steps.

- ACAT1 catalyses a step that precedes the step catalysed by HMGCS1 [PMID 5725512, 7913309, 17371050].
- FDFT1 catalyses a step that precedes the step catalysed by SQLE [PMID 7864626, 10666321, 10896663].
- FDPS catalyses a step that precedes the step catalysed by GGPS1 [PMID 7295734, 9741684, 10026212, 16684881, 16698791, 33246356].
- GGPS1 catalyses a step that precedes the step catalysed by FDPS [PMID 7295734, 9741684, 10026212, 16684881, 16698791, 33246356].
- HMGCS1 catalyses a step that precedes the step catalysed by ACAT1 [PMID 5725512, 7913309, 17371050].
- MVD catalyses a step that precedes the step catalysed by FDPS [PMID 7295734, 8188698, 8626466, 9741684, 10026212, 16684881 and 2 more]; GGPS1 [PMID 6833883, 8626466, 9741684, 10026212, 16684881, 16698791 and 6 more].
- PMVK catalyses a step that precedes the step catalysed by MVD [PMID 6833883, 8188698, 8626466, 11111079, 14729858, 16519518 and 4 more].
- SQLE catalyses a step that precedes the step catalysed by LSS [PMID 5918048, 8593458, 10666321, 14766201].
- Coenzyme A is consumed under control of ACAT1.
- Each of acetoacetyl-CoA, acetyl-CoA is consumed under control of ACAT1, HMGCS1.
- squalene is consumed under control of SQLE [PMID 10666321].
- (S)-2,3-epoxysqualene is consumed under control of LSS [PMID 5918048, 8593458, 14766201, 17925399, 17925400, 18830876 and 1 more].
- (3S)-3-hydroxy-3-methylglutaryl-CoA is consumed under control of HMGCR [PMID 2991281, 6833883, 17015489, 18216769].
- FMNH2 is consumed under control of SQLE.
- prenyl diphosphate is consumed under control of FDPS, GGPS1 [PMID 9741684, 10026212, 16684881, 33246356]; IDI1.
- isopentenyl diphosphate is consumed under control of FDPS, GGPS1, IDI1.
- geranyl diphosphate is consumed under control of FDPS, GGPS1 [PMID 9741684, 10026212, 16684881].
- 2-trans,6-trans-farnesyl diphosphate is consumed under control of FDFT1.
- (R)-5-phosphomevalonic acid is consumed under control of PMVK.
- (R)-mevalonic acid is consumed under control of MVK.
- Mevalonic acid 5-pyrophosphate is consumed under control of MVD.
- Coenzyme A is used to produce acetyl-CoA.
- acetoacetyl-CoA is used to produce (3S)-3-hydroxy-3-methylglutaryl-CoA, Coenzyme A, acetyl-CoA.
- acetyl-CoA is used to produce (3S)-3-hydroxy-3-methylglutaryl-CoA, Coenzyme A, acetoacetyl-CoA.
- squalene is used to produce (S)-2,3-epoxysqualene [PMID 1964954, 10666321]; FMN.
- (S)-2,3-epoxysqualene is used to produce lanosterol [PMID 5918048, 8593458, 14766201, 17925399, 17925400, 18830876 and 1 more].
- (3S)-3-hydroxy-3-methylglutaryl-CoA is used to produce (R)-mevalonic acid, Coenzyme A.
- FMNH2 is used to produce (S)-2,3-epoxysqualene, FMN.
- prenyl diphosphate is used to produce isopentenyl diphosphate; geranyl diphosphate [PMID 9741684, 10026212, 16684881, 33246356].
- isopentenyl diphosphate is used to produce 2-trans,6-trans-farnesyl diphosphate, geranyl diphosphate, prenyl diphosphate.
- geranyl diphosphate is used to produce 2-trans,6-trans-farnesyl diphosphate.
- 2-trans,6-trans-farnesyl diphosphate is used to produce squalene.
- (R)-5-phosphomevalonic acid is used to produce Mevalonic acid 5-pyrophosphate.
- (R)-mevalonic acid is used to produce (R)-5-phosphomevalonic acid.
- Mevalonic acid 5-pyrophosphate is used to produce isopentenyl diphosphate.
- ACAT1 controls production of Coenzyme A, acetoacetyl-CoA, acetyl-CoA.
- FDFT1 controls production of squalene [PMID 1318747, 7864626, 10896663].
- Each of FDPS, GGPS1 controls production of geranyl diphosphate [PMID 9741684, 10026212, 16684881, 33246356]; 2-trans,6-trans-farnesyl diphosphate.
- HMGCR controls production of (R)-mevalonic acid, Coenzyme A.
- HMGCS1 controls production of Coenzyme A; (3S)-3-hydroxy-3-methylglutaryl-CoA [PMID 1358203].
- IDI1 controls production of prenyl diphosphate [PMID 8806705]; isopentenyl diphosphate.
- LSS controls production of lanosterol [PMID 5918048, 8593458, 14766201, 17925399, 17925400, 18830876 and 1 more].
- MVD controls production of isopentenyl diphosphate.
- MVK controls production of (R)-5-phosphomevalonic acid.
- PMVK controls production of Mevalonic acid 5-pyrophosphate.
- SQLE controls production of (S)-2,3-epoxysqualene [PMID 10666321]; FMN.
- Coenzyme A reacts with acetoacetyl-CoA.
- acetoacetyl-CoA reacts with acetyl-CoA.
- squalene reacts with FMNH2.
- prenyl diphosphate reacts with isopentenyl diphosphate.
- isopentenyl diphosphate reacts with geranyl diphosphate.

Genes (12): ACAT1, FDFT1, FDPS, GGPS1, HMGCR, HMGCS1, IDI1, LSS, MVD, MVK, PMVK, SQLE
Small molecules (16): (3S)-3-hydroxy-3-methylglutaryl-CoA; (R)-5-phosphomevalonic acid; (R)-mevalonic acid; (S)-2,3-epoxysqualene; 2-trans,6-trans-farnesyl diphosphate; Coenzyme A; FMN; FMNH2; Mevalonic acid 5-pyrophosphate; acetoacetyl-CoA; acetyl-CoA; geranyl diphosphate; isopentenyl diphosphate; lanosterol; prenyl diphosphate; squalene

Pathway: Mevalonate Pathway